Pathway figure: Schematic of G-protein G subunit translocation embedded motif that regulates GPCR-induced calcium oscillation
Paper: A G-Protein Subunit Translocation Embedded Network Motif Underlies GPCR Regulation of Calcium Oscillations. Lopamudra Giri, et al. Biophys J. 2014 Jul 1;107(1):242-254. PMC4119271, F8

Caption: Schematic of G-protein γ subunit translocation embedded motif that regulates GPCR-induced calcium oscillation. Presence of two γ subunit types with different translocation rates is assumed. In the signaling pathway the positive and negative feedbacks yield sustained oscillations similar to the inductor and capacitor in a RLC circuit. The translocation of the βγ subunit offers resistance to the oscillations, which dampens the response analogous to the electrical circuit. To see this figure in color, go online.
